KDM4A: innate immunity interactions
Curated in InnateDB. Organism: Homo sapiens.

KDM4A interacts with ASCL2 (transcriptional regulation; ASCL2 dna). chromatin immunoprecipitation array, epithelial cell, osteosarcoma cell line, PMID 23168260
KDM4A interacts with CDC6 (transcriptional regulation; CDC6 dna). chromatin immunoprecipitation array, epithelial cell, osteosarcoma cell line, PMID 23168260
KDM4A interacts with CHD5 (transcriptional regulation; CHD5 dna). chromatin immunoprecipitation array, epithelial cell, osteosarcoma cell line, PMID 23168260
KDM4A interacts with GP5 (transcriptional regulation; GP5 dna). chromatin immunoprecipitation array, epithelial cell, osteosarcoma cell line, PMID 23168260
KDM4A interacts with PANX2 (transcriptional regulation; PANX2 dna). chromatin immunoprecipitation array, epithelial cell, osteosarcoma cell line, PMID 23168260
KDM4A interacts with PPIC (transcriptional regulation; PPIC dna). chromatin immunoprecipitation array, epithelial cell, osteosarcoma cell line, PMID 23168260
KDM4A interacts with RHOQ (transcriptional regulation; RHOQ dna). chromatin immunoprecipitation array, epithelial cell, osteosarcoma cell line, PMID 23168260